COL16A1
Organism: Homo sapiens
Identifier: Q07092
Protein name: Collagen alpha-1(XVI) chain

Regulation collected from pathway and interaction resources:
AR (Androgen receptor) regulates transcription of COL16A1 [HTRIdb; PMID 20610535]
hsa-miR-181a-5p targets the mRNA of COL16A1 [miRTarBase; PMID 23238588]

Intercellular roles and location: ecm, extracellular, intracellular, ligand, secreted